Therapeutic Potential of Kaemferol and Other Naturally Occurring Polyphenols Might Be Modulated by Nrf2-ARE Signaling Pathway: Current Status and Future Direction
The Therapeutic Potential of Kaemferol and Other Naturally Occurring Polyphenols Might Be Modulated by Nrf2-ARE Signaling Pathway: Current Status and Future Direction. Yaseen Hussain, et al. Molecules. 2022 Jul;27(13):4145. PMC9268049, F2

Nrf2 activation by phytochemicals leading to various events. MAF (musculoaponeurotic fibrosarcoma protein) activates antioxidant response genes by interacting with Nrf2 through ARE signaling, indicating that in response to electrophilic and oxidative stresses. In addition, in cancer cells, the imbalance in Nrf2/ARE signaling leads to drug resistance, poor prognosis, and cell proliferation. So, the consecutive Nrf2 activation might cope with the consequences in a positive manner.
